PNLIP: pathway-derived functional interactions
Reactome functional interaction network. Organism: Homo sapiens.

- PNLIP is functionally linked, without direction, to [same complex] CLPS.